Organism: Rattus norvegicus

Receptors in cell-cell communication lists:
Lrp2 (Low-density lipoprotein receptor-related protein 2): listed by ConnectomeDB2025; PMID 18194670

Ligand: Gc
Protein name: Vitamin D-binding protein